Reaction class: C1b-C1b:C5a+*-*+C5a:C6a-C6a
KEGG reaction class RC03199 (atom-type changes at the reaction centre, the different atoms and the matched atoms)

Substrate-product pairs:
- Acetoacetate / (S)-5-Amino-3-oxohexanoic acid

Reactions:
- (S)-5-Amino-3-oxohexanoic acid + Acetyl-CoA <=> L-3-Aminobutyryl-CoA + Acetoacetate (R10564)
